Reaction: glycine (MNXM29) [side 1] + L-serine (MNXM737787) [side 2] = glycine (MNXM29) [side 2] + L-serine (MNXM737787) [side 1]
Mass and charge balanced. Transport between compartments.

The same reaction in each source database:
- BiGG: L-Serine [cytosol] + Glycine [extracellular] = Glycine [cytosol] + L-Serine [extracellular]
- VMH: Glycine [cytosol] + L-serine [extracellular] => Glycine [extracellular] + L-serine [cytosol]

Names: L-Serine/Glycine reversible exchange

Source identifiers: BiGG SERGLYexR, VMH SERGLYexR
MetaNetX MNXR104342
